Batf3 (MGI:MGI:1925491)
Organism: Mus musculus
Type: Gene Ontology causal activity model

Annotated activities:
- Batf3 acts causally upstream of or within myeloid dendritic cell differentiation (results in acquisition of features of CD103-positive dendritic cell) [PMID 23913046]